Reaction: 8-methylquinolin-2(1H)-one + a reduced two electron carrier = 8-methylquinoline + Acceptor + H2O
Not balanced or not checked.
Compounds:
- 8-methylquinolin-2(1H)-one (MNXM1100692; chebi:48989), C10H9NO, charge 0, SMILES CC1=CC=CC2=C1NC(=O)C=C2
- a reduced two electron carrier (MNXM36; metacycM:Donor-H2), H4*, charge 0, SMILES [H][*]([H])([H])[H]
- 8-methylquinoline (MNXM6979; chebi:48984), C10H9N, charge 0, SMILES CC1=CC=CC2=C1N=CC=C2
- Acceptor (MNXM8975; keggC:C00028)
- H2O (WATER; mnx:WATER), H2O, charge 0, SMILES [H]O[H]

The same reaction in each source database:
- MetaCyc: 8-methylquinoline + an oxidized electron carrier + H2O = 8-methylquinolin-2(1H)-one + a reduced two electron carrier
- ModelSEED: H2O + Acceptor + 8-methylquinoline = Donor-H2 + 8-methylquinolin-2(1H)-one

Names: quinoline 2-oxidoreductase
EC numbers: 1.3.99.17 (quinoline 2-oxidoreductase)
Source identifiers: MetaCyc RXN-14156, ModelSEED rxn41009
MetaNetX MNXR118542
